Fructose and mannose metabolism in an unnamed organism
Subsystem of Model Exported from COBRA Toolbox (BioModels MODEL2408040004), a genome-scale metabolic model of an unnamed organism. It holds 5 reactions and 6 genes.

1. FRUpts (R065), EC 2.7.1.69
   D-Fructose(Extracellular) [extracellular] + Phosphoenolpyruvate [cytoplasm] → Pyruvate [cytoplasm] + D-Fructose 1-phosphate [cytoplasm]
   Genes: COBRAProtein1

2. FM1 (R209), EC 2.7.1.56
   Adenosine 5'-triphosphate + D-Fructose 1-phosphate ⇌ Adenosine 5'-diphosphate + beta-D-Fructose 1,6-bisphosphate  (cytoplasm)
   Genes: COBRAProtein96
   Note: ?? Not in metacyc

3. FM2 (R210), EC 4.1.2.13
   D-Fructose 1-phosphate → Dihydroxyacetone phosphate + D-Glyceraldehyde  (cytoplasm)
   Genes: COBRAProtein28
   Note: ?? Not in metacyc

4. MNLpts (R066), EC 2.7.1.69
   Mannitol [extracellular] + Phosphoenolpyruvate [cytoplasm] → Pyruvate [cytoplasm] + D-Mannitol 1-phosphate [cytoplasm]
   Genes: COBRAProtein2

5. FM3 (R211), EC 2.7.1.4
   Adenosine 5'-triphosphate + D-Fructose → Adenosine 5'-diphosphate + beta-D-Fructose 6-phosphate  (cytoplasm)
   Genes: COBRAProtein21 or COBRAProtein22
   Note: ?? Not in metacyc

Genes: COBRAProtein1, COBRAProtein2, COBRAProtein96, COBRAProtein28, COBRAProtein21, COBRAProtein22